OptFlux repository model iAC560: *Fatty Acid Synthesis
Organism: Leishmania major strain Friedlin
22 reactions and 22 genes.

1. acetyl-CoA carboxylase, EC 6.4.1.2
   Acetyl CoA + ATP + Bicarbonate ⇌ ADP + H + Malonyl CoA + Phosphate  (mitochondria)
   Genes: LmjF31.2970

2. stearoyl-CoA desaturase (n-C18:0CoA -> n-C18:1CoA), EC 1.14.19.1
   H + Nicotinamide adenine dinucleotide phosphate reduced + O2 + Stearyl CoA n C180CoA → 2 H2O + NADP+ + Oleoyl CoA n C1819CoA  (cytosol)
   Genes: LmjF24.2250 or LmjF14.0510

3. Oleoyl-CoA desaturase (n-C18:1CoA -> n-C18:2CoA)
   H + Nicotinamide adenine dinucleotide phosphate reduced + O2 + Oleoyl CoA n C1819CoA → 2 H2O + Linoleoyl CoA n C1829 12CoA + NADP+  (cytosol)
   Genes: LmjF33.3270

4. linoleoyl-coa desaturase (n-C18:3[9,12,15]CoA forming)
   H + Linoleoyl CoA n C1829 12CoA + Nicotinamide adenine dinucleotide phosphate reduced + O2 → alpha Linoyl CoA n C1839 12 15CoA + 2 H2O + NADP+  (cytosol)
   Genes: LmjF10.0010

5. linoleoyl-coa desaturase (n-C18:3[6,9,12]CoA forming), EC 1.14.19.3
   H + Linoleoyl CoA n C1829 12CoA + Nicotinamide adenine dinucleotide phosphate reduced + O2 → gamma Linoyl CoA n C1836 9 12CoA + 2 H2O + NADP+  (cytosol)
   Genes: LmjF36.6950

6. gamma-linolenoyl-coa desaturase (n-C18:4[6,9,12,15]CoA forming), EC 1.14.19.3
   gamma Linoyl CoA n C1836 9 12CoA + H + Nicotinamide adenine dinucleotide phosphate reduced + O2 → 2 H2O + NADP+ + Stearidonoyl CoA n C1846 9 12 15CoA  (cytosol)
   Genes: LmjF36.6950

7. fatty acyl-CoA synthase (n-C18:4CoA -> n-C20:4CoA), EC 2.3.1.86
   3 H + Malonyl CoA + 2 Nicotinamide adenine dinucleotide phosphate reduced + Stearidonoyl CoA n C1846 9 12 15CoA → CO2 + CoA + 8 11 14 17 Eicosatetranoyl CoA n 2048 11 14 17CoA + H2O + 2 NADP+  (cytosol)
   Genes: LmjF32.1160

8. eicosatetranoyl-CoA desaturase (n-C20:5[5,8,11,14,17]CoA forming), EC 1.14.19.3
   8 11 14 17 Eicosatetranoyl CoA n 2048 11 14 17CoA + H + Nicotinamide adenine dinucleotide phosphate reduced + O2 → 5 8 11 14 17 Eicosopentaenoyl CoA n 2055 8 11 14 17CoA + 2 H2O + NADP+  (cytosol)
   Genes: LmjF07.1090

9. fatty acyl-CoA synthase (n-C20:5CoA -> n-C22:5CoA), EC 2.3.1.86
   5 8 11 14 17 Eicosopentaenoyl CoA n 2055 8 11 14 17CoA + 3 H + Malonyl CoA + 2 Nicotinamide adenine dinucleotide phosphate reduced → CO2 + CoA + 7 10 13 16 19 Docosopentaenoyl CoA n 2257 10 13 16 19CoA + H2O + 2 NADP+  (cytosol)
   Genes: LmjF05.1170

10. fatty acyl-CoA synthase (n-C18:3CoA -> n-C20:3CoA), EC 2.3.1.86
   gamma Linoyl CoA n C1836 9 12CoA + 3 H + Malonyl CoA + 2 Nicotinamide adenine dinucleotide phosphate reduced → CO2 + CoA + 8 11 14 Eicosatrienoyl CoA n 2038 11 14CoA + H2O + 2 NADP+  (cytosol)
   Genes: LmjF32.1160

11. eicosatrienoyl-CoA desaturase (n-C20:4[5,8,11,14]CoA forming), EC 1.14.19.3
   8 11 14 Eicosatrienoyl CoA n 2038 11 14CoA + H + Nicotinamide adenine dinucleotide phosphate reduced + O2 → Arachidonyl CoA C204 CoA + 2 H2O + NADP+  (cytosol)
   Genes: LmjF07.1090

12. fatty acyl-CoA synthase (n-C20:4CoA -> n-C22:4CoA), EC 2.3.1.86
   Arachidonyl CoA C204 CoA + 3 H + Malonyl CoA + 2 Nicotinamide adenine dinucleotide phosphate reduced → CO2 + CoA + 7 10 13 16 Docosotetranoyl CoA n 2247 10 13 16CoA + H2O + 2 NADP+  (cytosol)
   Genes: LmjF05.1170

13. docosotetranoyl-coa desaturase (n-C22:5[4,7,10,13,16]CoA forming), EC 1.14.19.3
   7 10 13 16 Docosotetranoyl CoA n 2247 10 13 16CoA + H + Nicotinamide adenine dinucleotide phosphate reduced + O2 → 4 7 10 13 16 Docosopentaenoyl CoA n 2254 7 10 13 16CoA + 2 H2O + NADP+  (cytosol)
   Genes: LmjF14.1340

14. docosopentaenoyl-coa desaturase (n-C22:6[4,7,10,13,16,19]CoA forming), EC 1.14.19.3
   4 7 10 13 16 Docosopentaenoyl CoA n 2254 7 10 13 16CoA + H + Nicotinamide adenine dinucleotide phosphate reduced + O2 → Docosohexaenoyl CoA n 2264 7 10 13 16 19CoA + 2 H2O + NADP+  (cytosol)
   Genes: LmjF14.1340

15. fatty acyl-CoA desaturase (n-C20:4CoA -> n-C22:4CoA), EC 2.3.1.86
   Arachidonyl CoA C204 CoA + 3 H + Malonyl CoA + 2 Nicotinamide adenine dinucleotide phosphate reduced → CO2 + CoA + 7 10 13 16 Docosotetranoyl CoA n 2247 10 13 16CoA + H2O + 2 NADP+  (endoplasmic_Reticulum)
   Genes: LmjF14.0710 or LmjF14.0740 or LmjF14.0720 or LmjF14.0730

16. fatty acyl-CoA synthase (n-C6:0CoA), lumped reaction, EC 2.3.1.86
   Butanoyl CoA + 3 H + Malonyl CoA + 2 Nicotinamide adenine dinucleotide phosphate reduced → CO2 + CoA + H2O + Hexanoyl CoA + 2 NADP+  (endoplasmic_Reticulum)
   Genes: LmjF14.0640 or LmjF14.0660 or LmjF14.0650

17. fatty acyl-CoA synthase (n-C8:0CoA), lumped reaction, EC 2.3.1.86
   3 H + Hexanoyl CoA + Malonyl CoA + 2 Nicotinamide adenine dinucleotide phosphate reduced → CO2 + CoA + H2O + 2 NADP+ + Octanoyl CoA  (endoplasmic_Reticulum)
   Genes: LmjF14.0640 or LmjF14.0660 or LmjF14.0650

18. fatty acyl-CoA synthase (n-C10:0CoA), EC 2.3.1.86
   3 H + Malonyl CoA + 2 Nicotinamide adenine dinucleotide phosphate reduced + Octanoyl CoA → CO2 + CoA + Decanoyl CoA + H2O + 2 NADP+  (endoplasmic_Reticulum)
   Genes: LmjF14.0650 or LmjF14.0640 or LmjF14.0660

19. fatty-acyl-CoA synthase (n-C12:0CoA), EC 2.3.1.86
   Decanoyl CoA + 3 H + Malonyl CoA + 2 Nicotinamide adenine dinucleotide phosphate reduced → CO2 + CoA + Dodecanoyl CoA n C120CoA + H2O + 2 NADP+  (endoplasmic_Reticulum)
   Genes: LmjF14.0670

20. fatty-acyl-CoA synthase (n-C14:0CoA), EC 2.3.1.86
   Dodecanoyl CoA n C120CoA + 3 H + Malonyl CoA + 2 Nicotinamide adenine dinucleotide phosphate reduced → CO2 + CoA + H2O + 2 NADP+ + Tetradecanoyl CoA n C140CoA  (endoplasmic_Reticulum)
   Genes: LmjF14.0670

21. fatty-acyl-CoA synthase (n-C16:0CoA), EC 2.3.1.86
   3 H + Malonyl CoA + 2 Nicotinamide adenine dinucleotide phosphate reduced + Tetradecanoyl CoA n C140CoA → CO2 + CoA + H2O + 2 NADP+ + Palmitoyl CoA n C160CoA  (endoplasmic_Reticulum)
   Genes: LmjF14.0690 or LmjF14.0680 or LmjF14.0705 or LmjF14.0700

22. fatty-acyl-CoA synthase (n-C18:0CoA), EC 2.3.1.86
   3 H + Malonyl CoA + 2 Nicotinamide adenine dinucleotide phosphate reduced + Palmitoyl CoA n C160CoA → CO2 + CoA + H2O + 2 NADP+ + Stearyl CoA n C180CoA  (endoplasmic_Reticulum)
   Genes: LmjF14.0690 or LmjF14.0700 or LmjF14.0680 or LmjF14.0705

Genes: LmjF31.2970, LmjF24.2250, LmjF14.0510, LmjF33.3270, LmjF10.0010, LmjF36.6950, LmjF07.1090, LmjF14.1340, LmjF14.0650, LmjF14.0640, LmjF14.0660, LmjF14.0670, LmjF14.0690, LmjF14.0680, LmjF14.0705, LmjF14.0700, LmjF32.1160, LmjF05.1170, LmjF14.0710, LmjF14.0740, LmjF14.0720, LmjF14.0730